Text mining of the figure suggests these Homo sapiens genes: VHL, HIF1A, ING4

Caption: The HIF1 pathway in normoxia (A) and hypoxia (B). (A) HIF1α hydroxylation and degradation in the presence of oxygen involves: (1) the independent oxidation-reduction reactions of ascorbate (Asc) and iron (Fe); (2) and (3) prolyl hydroxlyase 2 (PHD2) binding to Fe, 2-oxoglutarate (2OG), and O2; (4a) PHD2 hydroxylation of HIF1α, involving (4b) production of the by-products succinate and CO2; (5) unbound hydroxylated HIF1α moving in the cell cytoplasm; (6) the von Hippel-Lindau (VHL) - Elongin B (EB) - Elongin C (EC) complex ubiquitinating HIF1α; and (7) HIF1α degradation. A color change in HIF1α indicates addition of a hydroxyl group. (B) In hypoxia, HIF1α enters the nucleus, where hydroxylation, but no degradation occurs. (1) and (2) PHD2 binding to Fe, 2OG and Asc, but not O2. (3) The protein inhibitor of growth 4 (ING4) binding to PHD2 may regulate HIF1α transcriptional activity and (4) block HIF1α-HIF1β binding. (5) When HIF1α-HIF1β binding occurs, the HIF1 dimer can transcriptionally activate genes at the hypoxia response element (HRE) site. Activated HIF1-dependent genes, where protein levels are upregulated, include PHD2 (6a) and HIF1α (6b). (C) Schematic of a potential mechanism for adaptation during chronic hypoxia. Three feedback loops govern HIF1α hydroxylation; HIF1α synthesis; prolyl hydroxylase 2 (PHD2) synthesis; and succinate production inhibition. Succinate is also a metabolic product of the TCA cycle.
Paper: Three Autocrine Feedback Loops Determine HIF1α Expression in Chronic Hypoxia. Amina A. Qutub, et al. Biochim Biophys Acta. ;1773(10):1511-1525. PMC2094118, F1
Pathway figure: The HIF1 pathway in normoxia (A) and hypoxia (B)
